Curated chemical-gene interactions, Comparative Toxicogenomics Database (part 3 of 21)
Organism: Mus musculus

- Itsn2, Iws1, Iyd, Jade1, Kat6b, Kbtbd12, Kcmf1, Kcnq1ot1, Kctd12, Kdf1, Kdm3b, Khdc4, Khdrbs1, Khdrbs3, Kidins220, Kif21a, Kiz, Klf3, Klhdc9, Kmt5a, Kpna3, Kras, Krcc1, Krr1, Ktn1, L3mbtl3, Lacc1, Lactb, Lactb2, Lamp2, Larp1b, Larp7, Ldlrad3, Leng1, Lgals3bp, Lgals9, Lin7c, Llph, Lrit1, Lrp12, Lrp5, Lrp6, Lrrcc1, Lrrfip1, Lrrfip2, Lsm3, Lsm4, Ltv1, Luc7l3, Lyar, Lyplal1, Lysmd3, Magoh, Mak16, Malt1, Maml3, Manea, Map2k7, Map3k1, Map4k5, Mapk8, Mapre1, Mbd2, Mblac2, Mcee, Mcl1, Mdc1, Mea1, Med19, Med8, Metap1, Metap2, Mettl14, Mettl27, Mfap1a, Mfap1b, Mia2, Mid2, Midn, Mink1, Mios, Mir719, Mkln1, Mndal, Mnt, Mob3b, Mpc1, Mpdz, Mphosph10, Mphosph6, Mrap, Mrpl22, Mrpl32, Mrpl41, Mrpl42, Mrpl46, Mrpl51, Mrpl54, Mrps15, Mrps2, Mrps21, Mrps25, Mrps34, Mrps5, Msantd4, Msh6, Msi2, Msl2, Msl3l2, Mt1, Mta3, Mtdh, Mtmr2, Mtres1, Mtrex, Mtus2, Myl12b, Myl6, Myo6, Nab1, Nabp2, Nasp, Naxe, Nbn, Nucleolin, Ncoa6, Ncor1, Nde1, Ndel1, Ndrg1, Ndrg2, Ndufa1, Ndufa8, Ndufaf2, Ndufb10, Ndufb3, Ndufs6, Nedd4, Nedd8, Nek4, Nemf, Nexn, Nfe2l2, Nfrkb, Nhlrc2, Nhp2, Nmd3, Nmi, Nmrk1, Nol7 (PMID 33221593)
- Nono, Nop14, Nop9, Npm1, Nr4a2, Nrdc, Nrde2, Nsa2, Nsrp1, Nsun3, Nub1, Nucb1, Nudc, Nudt9, Nufip2, Nup42, Nutf2, Ogfod3, Ola1, Orc3, Osbpl2, Osgepl1, Ost4, Otud3, Otud6b, Otulin, Pa2g4, Pabir1, Pabpc1, Paf1, Palmd, Pals1, Pals2, Parp3, Pbrm1, Pccb, Pcf11, Pcgf3, Pcmtd1, Pcnp, Pctp, Pdap1, Pdcd10, Pdcd2, Pdcl3, Pde4d, Pde8a, Pdhx, Pdia3, Pdilt, Pdk2, Pdzd11, Pdzd8, Pdzk1, Peak1, Pfdn2, Pfdn5, Pfn1, Phactr2, Phax, Phf10, Phf12, Phf14, Phf21a, Phf3, Phtf1os, Pias1, Pierce2, Pigr, Pigu, Pin4, Pipox, Pitpna, Pkn2, Plaa, Plpp6, Plscr1, Pm20d1, Pmpcb, Pmvk, Pnp2, Pnpla7, Pnpla8, Pole3, Polr1has, Polr2e, Polr2j, Polr2m, Polr3gl, Pomp, Pon2, Pop4, Pou2f1, Ppdpf, Ppid, Ppig, Ppil4, Ppm1a, Ppp1r10, Ppp1r12a, Ppp2r5c, Ppp2r5d, Ppp3ca, Pqbp1, Prelid1, Prkab1, Prkar2a, Proc, Proz, Prpf3, Prpf40a, Prpf6, Prrc2c, Prune1, Psip1, Psma4, Psmb6, Psmc1, Psmc6, Psmd11, Psme3, Pspc1, Pstpip2, Ptbp2, Pten, Ptma, Ptms, Ptpra, Ptprd, Ptprk, Pura, Pyurf, Qki, Qrich1, Qser1, R3hcc1, R3hdm2, Rab10, Rab11fip2, Rab14, Rab2a, Rab3ip, Rab5b, Rab6a, Rab8a, Rabl3, Rabl6, Rac1, Rad23b, Rala (PMID 33221593)
- Ranbp1, Ranbp2, Rap1b, Rasl11b, Rassf8, Rbbp6, Rbbp9, Rbis, Rbm17, Rbm22, Rbm26, Rbm27, Rbm34, Rbm48, Rbm8a, Rcan2, Recql, Reep6, Rexo2, Rfx4, Rhoa, Rida, Rif1, Rigi, Riok1, Ripk1, Rmdn2, Rnaseh1, Rnasek, Rnaset2b, Rnf13, Rnft1, Rnpc3, Rnu11, Rnu12, Rock1, Rock2, Rp9, Rpf1, Rpf2, Rpl14, Rpl17, Rpl18a, Rpl21, Rpl28, Rpl35, Rps2, Rps24, Rps26, Rps6, Rps6kb1, Rpsa, Rras, Rrbp1, Rrp1, Rrp15, Rsbn1l, Rspo3, Rsrc1, Rsrc2, Rsu1, Rtf1, Rtraf, Rufy1, Rufy2, Rwdd1, Rwdd4a, S100a1, Sap130, Sap30bp, Sarnp, Sat2, Sbds, Sbno1, Sc5d, Scaper, Scpep1, Scyl1, Scyl2, Sdc2, Sdf4, Sdr42e1, Sec61g, Sec62, Sec63, Seh1l, Selenop, Sem1, Senp6, Sephs1, Septin7, Serbp1, Serf1, Serpina1b, Serpina1c, Serpina1d, Serpina7, Serpine1, Setd2, Setd6, Sf3a1, Sf3b6, Sfpq, Sfr1, Sgpp1, Sgta, Sgtb, Sh3bp5, Siah1a, Sin3a, Slc25a23, Slco2b1, Slmap, Slu7, Smap2, Smarca2, Smarca5-ps, Smarcc1, Smarcc2, Smarce1, Smc1a, Smc3, Smc6, Smg6, Smim10l1, Smim8, Smlr1, Smn1, Smpd3, Smu1, Snora81, Snrnp48, Snrpd1, Snrpd3, Snrpf, Snupn, Snw1, Snx19, Snx3, Snx4, Sos1, Sos2, Sowahc, Sp1, Spag7, Spop, Srf, Srfbp1, Srgn, Srp54a (PMID 33221593)
- Srpk2, Srpra, Srr, Srrm1, Srsf1, Ssb, Ssbp1, Ssrp1, St13, Stam2, Steep1, Stk24, Stk3, Stk38, Strn, Stxbp6, Sucla2, Sugp1, Sulf2, Sult1a1, Sumo1, Sumo3, Suox, Supt16, Supt4a, Supt6, Swi5, Syf2, Syncrip, Synj2bp, Tab2, Tab3, Taf1, Taf15, Taf1d, Taf9, Tank, Taok1, Tatdn2, Tax1bp1, Tbc1d23, Tbk1, Tbp, Tbrg1, Tceal8, Tcerg1, Tcf7, Tcn2, Tecr, Tent2, Tex9, Tfb2m, Tfg, Tgm1, Thap2, Thap6, Thg1l, Thoc1, Thoc2, Thrap3, Timd2, Timm17a, Timm44, Tipin, Tlk1, Tlk2, Tmem123, Tmem127, Tmem135, Tmem14c, Tmem184c, Tmem267, Tmem69, Tmtc3, Tnip2, Tnrc6a, Tns2, Tomm6, Tomm70a, Top1mt, Top2b, Topors, Tox, Tpm1, Tpr, Trim13, Trim26, Trim44, Trip11, Trip12, Trip4, Trmt6, Trp53bp2, Tsg101, Tshz2, Tstd3, Ttc13, Ttc17, Ttll5, Tuba1a, Tubg2, Tubgcp3, Tusc2, Tut4, Tut7, Twf1, Txndc9, Tymp, U2af1, U2surp, Ubald2, Ubap2, Ubap2l, Ube2d1, Ube2d3, Ube2e2, Ube2l3, Ube2q2, Ube2r2, Ubl5, Ubn1, Ubtd2, Ubxn1, Ubxn4, Ubxn8, Ufsp1, Ufsp2, Ugt1a1, Ugt2b38, Upb1, Upf2, Upf3a, Uqcc3, Urah, Usf2, Usf3, Usp1, Usp15, Usp25, Usp49, Usp7, Usp8, Utp11, Utp3, Uvssa, Vamp4, Vangl1, Vdac2, Vkorc1, Vps25 (PMID 33221593)
- Vps29, Vps33a, Vps41, Vti1a, Wac, Washc2, Washc5, Wasl, Wbp11, Wbp2, Wdr43, Whamm, Xpa, Xpo1, Xpr1, Xrn2, Ybx1, Yipf5, Ylpm1, Ywhab, Ywhae, Ywhah, Zbtb1, Zbtb10, Zbtb2, Zbtb6, Zbtb7b, Zbtb8os, Zc3h13, Zc3h18, Zc3h6, Zcchc17, Zcrb1, Zeb1, Zfp13, Zfp143, Zfp146, Zfp148, Zfp169, Zfp229, Zfp267, Zfp280d, Zfp292, Zfp36l1, Zfp39, Zfp40, Zfp407, Zfp46, Zfp518a, Zfp518b, Zfp605, Zfp608, Zfp612, Zfp64, Zfp644, Zfp646, Zfp652, Zfp746, Zfp770, Zfp777, Zfp788, Zfp800, Zfp810, Zfp820, Zfp830, Zfp866, Zfp91, Zfp941, Zfp946, Zfp948, Zfp955b, Zfp961, Zfp971, Zfr, Zmat2, Znhit1, Znrf2, Zranb1, Zranb2, Zrsr2, Zrsr2-ps1, Zwint (PMID 33221593)
- Abcb1b, Abcb4, Abhd17b, Ablim1, Acta2, Actl6a, Adcy6, Adcy7, Adrb1, Agap1, Agbl2, Agpat4, Agps, Akr1c14, Alas2, Alox12, Amd1, Amigo2, Angptl6, Ank, Ankrd12, Ankrd23, Ankrd42, Anln, Ap2a2, Apela, Apln, Arfgef1, Arhgap11a, Arhgap26, Arhgap44, Arhgef10l, Arhgef3, Arhgef6, Arl15, Arpc5l, Asf1b, Asgr2, Asic3, Atad2, Atp1b1, Atp2c2, Atp6v0a1, Aunip, Aurkc, B4galt2, B4galt6, Bag3, Baz1a, Bcl2l13, Bmp8b, Bpgm, Brinp1, Btg3, Cacul1, Calcoco2, Caskin1, Ccnb2, Ccnc, Cd248, Cd320, Cd38, Cdc6, Cdh1, Cdip1, Cdk13, Cdk5rap1, Cebpb, Cemip, Cenph, Cep112, Cep57l1, Cfap53, Cfap70, Cfl1, Cfp, Chka, Chmp4b, Chpt1, Cldn23, Clic6, Clip1, Clip2, Clpx, Cmpk2, Col2a1, Commd8, Cpne4, Crlf3, Csf1, Cspg4, Cts6, Cul2, Dctd, Dcun1d2, Ddhd2, Ddx39a, Decr1, Defa4, Dennd5b, Dennd6b, Depdc7, Dffa, Dhx9, Dkk1, Dlk1, Dmxl1, Dmxl2, Dnajc9, Dock7, Dppa5a, Dpysl4, Drosha, Dsc2, Dsp, Dstn, Dtd1, Dydc2, Ecm1, Eef1e1, Efcab11, Egfr, Ehd4, Eif2ak2, Eif2ak3, Eif3i, Elmo1, Endov, Epb41l3, Epb41l4a, Epb41l5, Eps8, Erbb2, Erf, Etf1, Eri3, Esrp2, Esyt3, Evx1, Exd2, Exoc3l2, F9, Fam169a, Fam3c, Fam81a, Sack1d, Sack1e, Fam91a1, Farp1, Fastkd3, Fat4 (PMID 26063408)
- Fbxo15, Fgd5, Fhod3, Fibin, Flrt3, Flvcr2, Fmnl3, Fnd3c2, Fto, Fut4, Fxyd3, Fyn, Gcc1, Gclm, Gcsh, Gdap2, Gdf1, Ghitm, Gja5, Gjc1, Gopc, Gpd2, Gpr173, Gramd4, Grb10, Gsap, Gtf2a1, Gtf2ird1, Gtpbp10, Gulo, H2-T3, H3f3a, Hacd1, Hacd2, Heatr5b, Higd1a, Hltf, Hmcn2, Hmga1, Hnrnpa1, Homer2, Hoxa1, Hpcal1, Hsbp1, Hsd11b2, Hsd17b11, Hspa1a, Hspd1, Idh3a, Igf1, Ighm, Igh-VJ558, Il17rb, Il18, Il34, Immp2l, Inip, Inpp5b, Inpp5e, Ints7, Ipo9, Ipp, Iqgap2, Irf9, Irx2, Isl2, Isyna1, Itprid2, Jag2, Kank4, Kdm2b, Kif18b, Kif23, Kif3a, Kif4, Kifc2, Klk1b8, Knop1, Lama2, Lamb3, Laptm4b, Lca5, Lemd3, Lgals4, Lgals6, Lockd, Lpar6, Lpp, Lrrc42, Lrrc57, Lrrn4, Lsm12, Lsm14b, Lsr, Ltbp1, Lypla1, Mad2l1, Mad2l1bp, Maoa, Map3k7, Map4k3, Map7, Marveld3, Mcrip2, Med13, Med20, Meg3, Megf9, Meox2, Mest, Mfsd2a, Mgam, Mier3, Mirg, Mitd1, Mms22l, Mogat1, Mphosph8, Mrpl15, Mrps7, Msantd2, Msx2, Mtf1, Mtfp1, Mtor, Myh10, Nadk2, Naip5, Naprt, Nckap1, Nek2, Nfu1, Nherf4, Nid2, Nipal2, Nipsnap1, Nkain4, Noa1, Nob1, Nom1, Nop58, Nppa, Nr6a1, Nrp1, Nsg1, Numb, Nup153, Nup98, Nvl, Nxpe4 (PMID 26063408)
- Odc1, Opn3, Or14c45, Or8d1, Or9s15, Orc1, Orc4, Otud4, Otulinl, Ovol2, Pard6b, Parp12, Patl2, Pax9, Pcdh17, Pcna, Pcolce, Pdgfrb, Pdss1, Pelo, Pepd, Pex3, Pgam5, Pgbd5, Phlda2, Phlpp1, Pigl, Pip5k1b, Pkd1l2, Pla2g10, Plat, Plcb1, Plcg2, Plp2, Pmm1, Podxl, Polr1b, Polr3g, Ppip5k2, Ppp6r3, Prkaca, Prkch, Prmt6, Psme1, Ptp4a1, Pum3, Pus1, Pwp1, Rab7b, Rabgap1l, Rad51ap1, Ran, Rasd1, Rasgrp2, Rasl10a, Rassf2, Rbbp4, Rbm4b, Rbmx, Rfk, Rhobtb2, Rmnd1, Rnd3, Rngtt, Rps12, Rps19, Rps6kl1, Rragc, Rspo1, Rtn1, Rtn4, Rundc3b, Ryr1, Saa1, Saa3, Sall4, Scn3b, Scx, Sec23a, Sec61a2, Selenom, Selenow, Sesn1, Sgk3, Simc1, Sipa1l1, Ska1, Slain2, Slc16a12, Slc16a9, Slc17a9, Slc1a1, Slc1a2, Slc22a3, Slc25a17, Slc25a30, Slc27a6, Slc2a12, Slc30a1, Slc30a9, Slc34a2, Slc36a2, Slc39a10, Slc39a5, Slc45a1, Slc5a3, Slc7a1, Slc7a6, Slc9a2, Slc9a6, Slco4a1, Smad1, Smap1, Smarcad1, Snapc1, Snca, Snf8, Snhg1, Snhg8, Snord35b, Snrpn, Sox18, Spata31d1d, Spats1, Spr, Sprr2a1, Ssr3, St3gal1, St3gal6, Stard8, Stmn3, Stoml2, Stx2, Suv39h1, Svil, Synb, Synj2, Tcf15, Tdrd1, Tdrp, Tead2, Tek, Tesk2, Tfam, Tfdp2, Tgfa, Thbs4, Thsd1, Thumpd3, Tifa (PMID 26063408)
- Tigar, Tlcd1, Tmco4, Tmem100, Tmem107, Tmem120a, Tmem121, Tmem164, Tmem181a, Tmem183a, Tmem33, Tmem63b, Tmprss2, Tmx2, Tnfrsf18, Tns3, Tpgs2, Tpmt, Trex1, Trib2, Trim32, Trmt10a, Tspan6, Ttc7b, Ttpal, Tulp1, Tulp4, Uba2, Ubash3b, Ube2a, Ube2g1, Ube2j1, Ube2n, Ube4a, Ubqln1, Ubqln4, Ubr2, Ush1c, Usp2, Usp22, Usp3, Utp6, Vegfa, Vnn1, Vps53, Wdr20, Wdr26, Wdr33, Wdr70, Wnt3, Zfp423, Zfp593, Zfp599, Zfp706, ZFP717, Zfp78, Zmym4 (PMID 26063408)
- Aamdc, Abhd14a, Acyp1, Tle5, Akr7a5, Alkbh6, Alkbh7, Ap2s1, Apba3, Arl3, Asphd1, Atf5, Atp5f1d, Atp5f1e, Atp5mc1, Atp6v0b, Aup1, Banf1, Bbln, Bex2, Bex3, Bsg, Btbd17, C1ql1, C1qtnf4, Camk1, Ca11, Cbr3, Ccdc12, Ccdc27, Ccdc28b, Ccdc85b, Cckbr, Ccl19-ps3, Cd52, Cdk2ap1, Coa3, Coprs, Cops9, Cox14, Cox5b, Cox5b-ps, Cox6b1, Cox7b, Cox7c, Crhr1, Crip1, Crlf2, Cst6, Ctps2, Ctss, Cuta, D8Ertd738e, Dgcr6, Dhx58, Dlk2, Dnajb2, Dohh, Dok3, Dok5, Edf1, Egr2, Egr4, Emc9, Epop, Ethe1, Etv4, Fam162a, Fam241b, Ciao2b, Fau, Fbxl15, Fbxo2, Fcgr1, Fis1, Fn3k, Gapdh, Gbp4, Gbp5, Gemin7, Gipc1, Gjc2, Glo1, Glo1-ps, Glrx5, Gls2, Gng13, Gpr3, Gpt, Gtf2h4, H1f10, H2aj, H2-T22, H2-T23, H2-T24, Hax1, Higd2a, Hook2, Hspb1, Ier5, Ier5l, Ifi209, Ifi47, Ifit1, Igfbp6, Igfn1, Igtp, Il17d, Impdh1, Irf3, Irf7, Irgm2, Isg15, Izumo4, Josd2, Jpt1, Junb, Klhdc8b, Lamtor2, Lamtor4, Lamtor5, Lin7b, Lrrc75a, Lsm6, Lsm8, Macrod1, Map1lc3a, Mdk, Mgst3, Micos13, Mid1ip1, Mif, Mrpl12, Mrpl14, Mrpl20, Mrpl21, Mrpl28, Mrpl34, Mrps11, Mrps16, Mrps24, Mt3, Mx1, Mx2, Naa38, Nab2, Ndufa11, Ndufa13, Ndufa2, Ndufa3 (PMID 35598803)
- Ndufa5, Ndufa7, Ndufaf8, Ndufb11, Ndufb6, Ndufb7, Ndufb8, Ndufs8, Ndufv3, Necab3, Nfya, Nkx6-2, Nop10, Nrgn, Nsfl1c, Nt5c, Nudt16l1, Nutf2-ps1, Oas1a, Oas2, Oasl1, Oaz1, Pacsin3, Park7, Pcp4, Pdlim7, Penk, Pfdn6, Phgdh, Phlda3, Pim2, Pkig, Plekho1, Polr3d, Ppp1r14a, Ppp1r14b, Ppp1r35, Ppp4c, Psmb10, Psmd10, Psme2, Purg, Pvalb, Pycr3, Qdpr, Rab13, Rab26os, Rbfa, Rex1bd, Rexo4, Rgcc, Rita1, Rnaseh2c, Rnd1, Rnf26, Rpl11, Rpl13, Rpl14-ps1, Rpl18, Rpl31, Rpl32, Rpl36, Rpl37, Rpl37a, Rpl38, Rpl38-ps2, Rpl3-ps1, Rpl41, Rpl8, Rplp1, Rplp2, Rps13, Rps14, Rps15, Rps16, Rps16-ps2, Rps17, Rps18-ps5, Rps21, Rps23, Rps27a, Rps28, Rps9, Rpsa-ps10, Rtp4, S100a13, S100a16, Sac3d1, Scn1b, Scrn3, Sdf2l1, Serp2, Shf, Shisa4, Shisa5, Sirt7, Smad7, Smdt1, Smim12, Smim29, Snrnp35, Snrpd2, Snrpg, Sp100, Sp3os, Spink8, Ssbp4, Stard10, Stat1, Whr1, Stmn1, Stx4a, Tceal3, Tcirg1, Timm17b, Tlcd3b, Tmem101, Tmem143, Tmem160, Tmem191, Tmem208, Tmem240, Tmem256, Tmem258, Tmsb10, Tpgs1, Trbc2, Tspan15, Tspo, Ttc9b, Tubd1, Txn1, Txndc17, Tyrobp, Uba7, Uqcc2, Uqcr11, Uqcrh, Uqcrq, Wdr89, Yjefn3, Zfp428, Zfp771, Zfp867, Zfr2 (PMID 35598803)
- Adamts3, Ahcy, Alb, Ankrd33b, Arpp21, Atf3, B4galnt2, Barhl1, Barhl2, Bhlhe23, Cacna1g, Cacna1i, Cacng3, Cacng5, Cdh4, Cdh8, Cdhr1, Chga, Cnmd, Cntnap2, Col20a1, Cplx3, Crx, Cryaa, Cryba1, Crybb1, Cryga, Crygb, Cryge, Csmd2, Cubn, Dbx1, Dlx1, Dlx1as, Dlx2, Dlx6os1, Dmbx1, Dram1, Draxin, Dscaml1, Edn1, Eif3j1, Emx2, Epha8, Erbb4, Fabp3, Fabp7, Fam163a, Fam177a, Fam181a, Fam181b, Lratd1, Fezf1, Fezf2, Fga, Fgb, Fibcd1, Fign, Fmo1, Fosb, Frmpd1, Galnt12, Galnt6, Gkn2, Glyctk, Got1l1, Gpx2, Grm2, Grm4, Gsx2, H2-Q7, H2-Q9, H2ac19, Hkdc1, Hs3st3b1, Igfbp1, Il4i1, Ino80dos, Irx1, Kcna5, Kcnc1, Kcng1, Kcnh1, Kcnh4, Kif19a, Lef1, Lgi4, Lhx2, Lhx5, Lhx9, Lin28b, Lix1, Lmo1, Luzp2, Mab21l1, Mab21l2, Malat1, Mamstr, Mapk10, Miat, Mir124-2hg, Mir124a-1hg, Morc1, Mterf1b, Mucl3, Nckap5, Ndst3, Neat1, Necab1, Nostrin, Nr2e1, Ntrk2, Ocln, Olig2, Onecut1, Onecut2, Otx1, Pacsin1, Padi3, Prkn, Pax2, Pax6, Pax7, Pbld1, Pcdha10, Pcdhac2, Pcdhga8, Pde1b, Pde2a, Pdpn, Pidd1, Pitpnm3, Pitx1, Pkib, Pla2g2f, Pmaip1, Ppp2r2b, Prnd, Prokr2, Ptgds, Ptprz1, Pwwp4b, Rasgrp1, Rbfox3, Rbmxl2, Rbp4, Rftn1, Rgs20, Rin1, Rn28s1 (PMID 30951980)
- Rpl37rt, Rspo2, Rtn4rl1, Rtn4rl2, Scube2, Serpina10, Serpina3f, Serpina3k, Serpina3m, Serpina3n, Serpinb1a, Sez6, Sez6l, Sgpp2, Shc3, Shisa8, Shox2, Six3os1, Slc17a7, Slc1a6, Slc45a3, Slco2a1, Smco1, Snhg11, Soat2, Sp6, Spry3, Stum, Sv2b, Tbr1, Tcf7l2, Tdrd12, Tenm2, Tfap2b, Tfap2d, Tfpi, Tmem132b, Tmem254, Tnnt1, Trf, Trim66, Trpm6, Vdr, Wfdc1, Wnt10b, Wnt3a, Wnt8b, Xlr4b, Zic1, Zic3, Zic4 (PMID 30951980)
- Ackr3, Adam8, Adamts1, Adcy8, Akap12, Apold1, Arid5a, Armcx4, Bcl2a1b, Bcl2a1d, Bmal1, C1qa, C1qb, C1qc, Cacna2d2, Calr, Capn6, Cass4, Ccl9, Ccn1, Cd14, Cd83, Clcn1, Cldn5, Col1a1, Col1a2, Col5a1, Col5a2, Col6a6, Coro1a, Csf1r, Csf2rb, Csrnp1, Cyp7b1, Cytip, Dnm3os, Dock2, Dusp1, Dusp6, Dusp8, Egr1, Eln, Ephx3, Erfe, Errfi1, Fcrl2, Fmod, Fyb1, Gas1, Gfpt2, Gpnmb, Gpr132, Gpr153, Gpr65, H3f3b, Hck, Ier2, Il1b, Il1rn, Itga5, Itgb2, Jund, Kcna1, Kcna6, Kcne4, Kcnj10, Kctd15, L1cam, Laptm5, Lrrc32, Mafb, Mir22hg, Mmp8, Mob3a, Mpeg1, Ms4a7, Ncf1, Ncf2, Nckap1l, Nfkbia, Ngp, Nr4a1, Nr4a3, Nrn1, Nuak2, Pamr1, Pde3b, Piga, Plekhg2, Ppp1r15a, Ptprc, Reln, Retnlg, Rgs2, Rhob, Rnf125, Rps3a1, Runx3, S100a8, S100a9, Selplg, Sema4c, Sgk1, Slc38a1, Slfn1, Spry4, Stc1, Stk17b, Svep1, Tbx2, Thbs1, Tlr2, Tmem119, Tmem171, Trem2, Trib1, Tuft1, Wsb1, Xpnpep2, Zfp36 (PMID 25594700)
- Adam12, Adam1b, Adra1a, Ajm1, Akt3, Alpk1, Ankrd17, Ankrd52, Arhgap27, Atg9a, Atm, Atp11a, Atxn7l2, B3galt5, Capn11, Cbl, Cdh24, Cep350, Cit, Cntnap1, Col19a1, Col4a6, Cracr2a, Cul4a, Dido1, Dnah10, Edaradd, Efcc1, Efnb3, Flna, Fmnl1, Fndc1, Fndc3b, Frey1, Gan, Garem1, Gpc6, Gpld1, Gucy1a2, Hdac7, Herc1, Hmcn1, Igf2bp1, Irf4, Kif24, Klf12, Klf7, Kmt2b, Kmt5b, Lime1, Map4k4, Mast2, Mast3, Med13l, Slc60a1, Mir10a, Mlxip, Muc20, Mycbpap, Myo18a, Myo9b, Naaladl1, Ndst1, Nlrc3, Nos1, Nos1ap, Ntng2, Nxf1, Pcdhb19, Pcdhb20, Pcdhgb5, Peg3, Per1, Piezo2, Ppfia1, Ppip5k1, Ppp2r3d, Prkdc, Prrc2a, Prrc2b, Prrt1, Ptch2, Ptchd1, Ptpn14, Raph1, Ripor3, Rnf31, Robo3, Ros1, Septin5, Sik2, Slc26a8, Sorbs1, Sorbs2, Spata31e3, Spata31e4, Spen, Ssc5d, Stab1, Ston1, Tbc1d24, Tbxas1, Tincr, Tmem26, Tmppe, Tonsl, Top3b, Ulbp1, Usp34, Wdr62, Wnk1, Xntrpc, Zc3hav1l, Zdhhc23, Zer1, Zfp142, Zfp182, Zfp57 (PMID 38074096)
- Adamts8, Adrb2, Alox15, Anxa1, Anxa8, Atp5me, Bloc1s1, Cox16, Cyp4f39, Cyyr1, Dcaf12l1, Dcaf8l, Dner, Efcab10, Efhc2, Erh, Fam120c, Fam25a, Fcor, Fen1, Fez1, Fgf13, Fgr, Fthl17a, Fthl17d, Gtsf1, H1f4, H2-Eb1, H3c3, H3c6, H4c4, H4c6, Hdac8, Hdx, Itga1, Lama4, Lgals1, Lrp8os2, Lrrn4cl, Magea13, Magea14, Magea9, Mbnl3, Mlana, Ndufb5, Pcdh19, Pcolce2, Pde10a, Pdyn, Peg13, Pgap4, Polr2k, Ppp1r3c, Ppp2r2c, Prxl2b, Psmb8, Rhox1, Rhox2a, Rhox4e, Rhox9, Rnf152, Rpl36a-ps2, Rpl7a-ps7, Rpl9-ps6, Rpph1, Rps10-ps1, Rps19-ps6, Rps26-ps1, Rps27a-ps3, Rps29, Sbsn, Scml2, Sct, Serpinb9e, Slitrk2, Smtnl1, Syt13, Taf7l, Tekt1, Thbs3, Tm9sf5, Tomm7, Trh, Xkr4, Xlr3a, Xlr3b, Xlr4a, Xlr5a, Zfp365, Zfp36l3, Zfp786, Zfp997 (PMID 34585602)
- Aard, Aldh1b1, Atox1, B3gnt8, Bcat2, Bloc1s4, Bri3, Calhm2, Cdc42ep5, Cdc42se1, Cebpd, Chchd10, Cidea, Cited1, Clec12b, Cycs, Defb19, Defb36, Dmac1, Dtx1, Ebp, Fmc1, Folr1, Fstl3, Fzd9, Gamt, Gfra1, H2ax, H2bc27, Hebp2, Ifi27, Il3ra, Leng9, Manf, Mien1, Mir6236, Mir8112, Morn2, Mrpl36, Mrps12, Mthfd1l, Mtln, Cops9, Nectin2, Nenf, Nhlrc1, Nr1h4, Nxnl2, Pcbd2, Pet100, Pfkl, Pgbd1, Pigyl, Pla2g4d, Polr2l, Ppm1m, Prxl2a, Rab20, Rhox8, Romo1, Rpp21, S100b, Scand1, Sdhaf1, Sdsl, Serpina5, Slc52a3, Slirp, Snord104, Sod3, Sowahd, Spint2, Sprn, Srek1ip1, Susd3, Timm13, Tma7, Tmem114, Tmem35a, Tomm5, Tst, Tuba1c, Tubb3, Tusc1, Twf2, Ube2s, Ucp2, Uqcr10, Wfdc10, Zdhhc12, Znhit2 (PMID 30245210)
- Adam17, Adipor2, Ano3, Bbof1, Cand2, Casp9, Ccs, Chst2, Cpa5, Creb3l3, Cth, Ctnnbip1, Cyp2c70, Dbt, Dhrs1, Dipk1a, Dnai7, Drg1, Enpp3, Ephx2, Espl1, Fabp1, Fbxw7, Fgf21, Gda, Gtf2i, Ifi27l2a, Klk1b22, Klk1b24, Klk1b5, Krt19, Loxl3, Lrrc75b, Matn4, Myo1a, Nat8f4, Nccrp1, Nedd9, Nphs1os, Pcsk5, Pigf, Pkdrej, Prss57, Psmg3, Rbp2, Reg3a, Rn45s, Sdhc, Serf2, Sis, Slc12a4, Slc15a1, Smim24, Snx22, Spg11, Spryd4, St18, St3gal4, Taf11, Tap2, Tinag, Tspan2os, Tspan4, Txnip, Vmn2r9 (PMID 29161229)
- Agtr1a, Ankrd24, Arl8b, Atoh8, Brap, Cdkn2c, Cmtm4, Cyb561a3, Cyp4a14, E2f8, Eci2, Erbin, Ergic2, F11r, F5, Fbxo21, Fbxo31, Fgf1, Flcn, Fpgs, Frat2, Hand2, Hectd1, Hsd17b6, Il15ra, Ivd, Mat2a, Mospd1, Mospd3, Mreg, Nlrp12, Notch1, Nr1i3, Pabpn1, Paqr7, Pcbp4, Pcp4l1, Pex13, Pop1, Ppara, Ppfibp2, Rab11fip4, Rab30, Rad1, Ddi2, Sclt1, Slc12a9, Slc22a5, Slc27a2, Taok3, Trim25, Tspan33, Tug1, Wrnip1, Yme1l1, Ypel3, Zfp655, Zhx3, Zmynd8 (PMID 21932408)
- Acox1, Actg2, Actn1, Bmp4, C1qtnf3, Cav1, Cbr2, Ccdc80, Ccl7, Ccn2, Cd44, Chst12, Col10a1, Col11a1, Col4a1, Col4a2, Col8a1, Cpt1a, Cpt1c, Cryab, Csrp1, Dkk3, Dmpk, Fbln5, Fhl1, Fst, Golim4, Grem2, Gsto1, Igfbp2, Il1rl1, Itga7, Itga8, Kcnmb1, Lama5, Lmod1, Loxl2, Ltbp2, Mcam, Msn, Myl9, Parm1, Pla2g7, Ptprn, Rgs4, Tagln, Tgfb2, Tgfb3, Thbd, Timp1, Tll1, Tmtc1, Tnfrsf12a, Tpm2, Zdhhc2 (PMID 37105096)
- Adcyap1, Ankrd37, Arhgap30, Aspn, Bst1, C1qtnf7, Ccn5, Celf3, Cfap44, Chi3l1, Col12a1, Cpn2, Dio1, Emb, F2rl1, Foxa2, Frmd4b, Fthl17-ps1, Gngt2, Gpr15lg, Gprin2, H2ac1, H2bc1, Has2, Hp, Hpse, Igfbp7, Il13ra2, Il6, Lrrc15, Ly6g6e, Mdh1b, Mfap5, Mir883b, Nos2, Nxf3, Ovgp1, Pde4b, Piwil4, Plac8, Pnma8a, Prss8, Rarres2, Rasl11a, Rpl35a-ps6, Scn2b, Slc15a2, Slc38a4, Slfn4, Tnfrsf9, Tnfsf11, Topaz1, Vnn3, Vsx2, Zfp640 (PMID 35479511)
- Arrdc4, Atp10b, Bend4, Cadm1, Cask, Corin, Cyfip2, Dhx33, Dock4, Dusp16, Frmd4a, Gjb4, Gpc1, Gpcpd1, H13, Jhy, Kif26a, Map1b, Mex3b, Mgat5, Mpst, Mpzl1, Mtch1, Nhsl2, Nlgn2, Nynrin, Pdzrn3, Plk5, Prickle1, Ptpre, Rab44, Rel, Rell1, Rhbdl2, Rpp30, Sertad2, Slc35f1, Slc44a5, Smurf1, Sox4, Sox6, Steap2, Tbc1d8, Tmem132d, Tmem158, Trub1, Ust, Utp14b, Zfp469 (PMID 39742910)
- Afap1l1, Als2, Arb2a, Arhgap1, Arhgap32, Arid1b, Brf1, Ccar2, Ctcflos, Dock8, Eif2b3, Erc1, Etv6, Fbln1, Foxn3, Frs2, Gin1, Gmfb, Gnl3l, Heg1, Hk1, Inhba, Ints2, Katnip, Lrrc41, Mier2, Mroh6, Nedd1, Nop2, Npepl1, Nsdhl, Pign, Poglut1, Rapgef4os1, Slc40a1, Smad9, Tead3, Tns1, Tppp, Ttc3, Uggt1, Vkorc1l1, Zap70, Zfp87 (PMID 37894381)
- Abhd17a, Amhr2, Cdc42ep3, Cdk2, Cisd2, Clpb, Col15a1, Cypt4, Dpcd, Efcab8, Eif2b1, Eprs1, Gapdhs, Git1, Hapln1, Iars2, Irgc, Larp1, Lars2, Lrch4, Mocos, Mpg, Nap1l1, Odf2, Pdgfa, Prm1, Prss55, Rap1gds1, Rnf181, Ropn1l, Tnp2, Trim36, Ttbk1, Ubc, Vrk3, Zfp219 (PMID 23798566)
- Avpr1a, Chat, Col23a1, Col6a3, Ctxn3, Dgkg, Elfn1, Eomes, Gadl1, Gbx1, Htr1a, Lrrc55, Met, Ngfr, Nog, Ntn4, Ntrk1, Pde3a, Pdlim3, Pld5, Prdm12, Prkcd, Shisa6, Slc10a4, Slc14a2, Slc5a7, Slc6a19, Sp8, Sp9, Synm, Tmem178, Trpc4 (PMID 32365465)
- Abca1, Abcg1, Ccdc87, Ccn3, Clmp, Cnot6, D1Ertd564e, Dcbld1, Ddc, Defb7, Duxbl1, Fgf4, Gdf3, Gpc4, Grin3b, Id3, Lrpap1, Manba, Mettl17, Msc, Nod1, Nr0b1, Pfn2, Rnf145, Samd11, Skp2, Sulf1, Surf1, Tcf7l1, Tpbpb, U2af1l4 (PMID 25270620)
- Aff2, Alg3, Atp6v1f, Cript, Emc2, Emc7, Gpx3, Iars1, Mapk1ip1l, Ndufs4, Polr2f, Rpl23, Rpp38, Rps11, Rps20, Snora23, Sod2, Srsf2, Tm2d1, Tm9sf3, Tmem167b, Uqcrb, Vapa, Wdr83os, Zfand2a (PMID 26512966)
- Acrbp, Akap17b, Amer1, Qtgal, Bmf, Cd99l2, Cnrip1, Dtx4, Ip6k2, Lpar4, Lsm10, Mir99ahg, Pik3ip1, Polg2, Sirt3, Thra, Zfp688 (PMID 25575267)
- Bnc1, Celsr2, Cyp1b1, Epha4, Gata6, Gba1, Gjb2, Hspb2, Msi1, Msrb1, Nacc1, Ncoa1, Neu1, Nid1, Pdha1, Psca, Stk10 (PMID 22687993)
- Angptl7, Atf7ip2, Cpa3, Cyld, Enpp1, Lum, Nexmif, Nr3c1, Nxpe2, Ogn, Rnls, Tdrd7, Tlcd4, Ugt8a, Xlr (PMID 20739668)
- mt-Atp6, mt-Atp8, mt-Co1, mt-Co2, mt-Co3, mt-Cytb, mt-Nd1, mt-Nd2, mt-Nd3, mt-Nd4, mt-Nd4l, mt-Nd5, mt-Nd6 (PMID 31387175)
- Atp6v0a4, Aurka, Cemip2, Flrt1, Fras1, H2-T27, Lrtm1, Myf5, Myod1, Myog, Pfkfb3, Tigd4, Tlr4 (PMID 38701888)
- Birc6, Cdv3, Cdx2, Ddx17, Dnaaf3, Kat6a, Max, Rbm38, Tmbim6, Tmed9, Trappc10, Vapb, Zfyve9 (PMID 40036665)
- Acta1, Actc1, Aldh1a3, Aplnr, Arhgap8, Arhgdig, Cdh13, Cdh15, Cdh17, Cdh23, Dbh, Vwa2 (PMID 34850234)
- Actn2, Ascl2, Calm4, Coch, Epdr1, Gdf10, Guca2a, Mmp3, Nr2f6, Pate11, Rimklb, Sfrp4 (PMID 32071231)
- Ambn, Cabs1, Crygc, Csmd3, Fdcsp, Gabra1, Hoxa13, Lrrtm3, Oit3, Pcdh8, Tex15 (PMID 24465770)
- Ccnb1, Cdk1, Cdk4, Lig1, Lig3, Nthl1, Ogg1, Parp1, Polb, Ung, Xrcc4 (PMID 36633214)
- Cplx1, Evx2, Ggn, Marcks, Ms4a6c, Poc1b, Ppp1r3a, Sass6, Star, Tpx2, Wdr19 (PMID 17706920)
- Cmklr1, Gas7, Hspa1b, Hspa8, Mtss2, Pdia4, Rpl10-ps1, Rpl10-ps3, Tpm4, Ucp3 (PMID 37611474)
- Dll1, Dll4, Hes1, Lgr5, Lyz1, Myc, Olfm4, Psen1, Sfrp2 (PMID 35278557)
- Acaca, Apoa1, Apoa4, Apoc2, Cpt2, Cyp4a10, Hnf4a, Lpl (PMID 27502578)
- Atg16l1, Atg5, Atg7, Bax, Cat, Kmt2e, Setd1b, Suz12 (PMID 29741722)
- Calm2, Gata4, Ly6e, Mylk3, Ryr2, Tbx20, Tnni3, Trpv2 (PMID 31566189)
- Dbi, Fat2, Gfra2, Hdac4, Nnat, Nsmf, Pnkd (PMID 32926169)
- Acod1, Ccl20, Cxcl14, Cxcl2, Il7r, Pf4 (PMID 26911702)
- Cacna2d1, Kcnb2, Kcnip1, Kcnj12, Kcnma1, Scn9a (PMID 31250031)
- Cldn7, Ifi202b, Mal2, Rsad2, S100a14, Trim12c (PMID 32370801)
- Fkbp11, Gstt3, Nucb2, Slc13a5, Slc37a1, Tff3 (PMID 28476547)
- Ins1, Irs1, Irs2, Slc2a1, Slc2a3, Slc2a4 (PMID 26779933)
- Bcl2l1, Bcl2l10, Cyp19a1, Kiss1, Xiap (PMID 32407858)
- Ctnnb1, Nfatc1, Runx2, Sp7, Tnfrsf11a (PMID 23900028)
- Mag, Mbp, Mobp, Mog, Plp1 (PMID 28641223)
- Ago2, Dgcr8, Dicer1, Mir29b-1 (PMID 37761913)
- Aldh1a1, Mt2, Pmch, Rps18 (PMID 29165653)
- Angptl2, Apod, Gnai2, Steap4 (PMID 35341816)
- Arg1, Il10, Mrc1, Tgfb1 (PMID 31108126)
- Atp2b1, Atp7a, Heph, Slc31a1 (PMID 27690074)
- Ccnd1, Col5a3, Tnc, Vcan (PMID 23704952)
- Cebpa, Fabp4, Fasn, Pparg (PMID 30133442)
- Ciita, Mmp2, Mmp9, Wnt2 (PMID 30303745)
- Cnr1, Faah, Kiss1r, Napepld (PMID 27641926)
- Dlg4, Ppp1r9b, Tph1, Tph2 (PMID 34082316)
- Dmc1, Rec8, Stra8, Sycp3 (PMID 22187349)
- Fgf2, Fosl1, Gja1, Lif (PMID 27022677)
- Fmr1, Gdi1, Nlgn3, Xist (PMID 23719926)
- Hsd17b3, Lhcgr, Srd5a2, Wt1 (PMID 25434310)
- Acadm, Hadhb, Mup3 (PMID 30566610)
- Apoc3, Mir192, Mir33 (PMID 28483554)
- Avp, Esr1, Oxt (PMID 22707478)
- Cd36, Cpt1b, Srebf1 (PMID 24959901)
- Cldn1, Muc2, Tjp1 (PMID 31394344)
- Cyp1a1, Cyp2b10, Cyp3a11 (PMID 38182912)
- Dcn, Esrra, Timp2 (PMID 12233820)
- Dnmt3a, Dnmt3b, Dnmt3l (PMID 22131059)
- Fbln2, Lcn2, Muc1 (PMID 27312807)
- Fgf5, Mir134, Nes (PMID 24090592)
- Figla, Lhx8, Sohlh2 (PMID 24458533)
- Abcc3, Rxrb (PMID 30790712)
- Acvr2b, Bmp7 (PMID 14994273)
- Akt1, Insr (PMID 23376180)
- Bdnf, Gnrh1 (PMID 23185968)
- Catsper1, Catsper4 (PMID 27125968)
- Catsper3, Tet1 (PMID 34953956)
- Ccnd2, Cldn4 (PMID 33485121)
- Cd4, Psmd4 (PMID 35752395)
- Cdkn1c, Ube3a (PMID 23593014)
- Cnp, Ncam1 (PMID 31574244)
- Cyp11a1, Hsd3b1 (PMID 20956811)
- Cyp26a1, Rarb (PMID 31288075)
- Dazl, Nobox (PMID 22699882)
- Dnmt1, Oxtr (PMID 21980460)
- Fgf9, Sox9 (PMID 22732146)
- Fth1, Gpx4 (PMID 36153926)
- Gadd45b, Grin2b (PMID 25385582)
- Gdnf, Shh (PMID 17515113)
- H3c4, H4c8 (PMID 36347119)
- Hmox1, Nqo1 (PMID 39117098)
- Hoxa10, Pgr (PMID 24769007)
- Hsd3b2, Nr1d1 (PMID 33297044)
- Mir193a, Mir7021 (PMID 36656826)
- Mir200a, Mir338 (PMID 28774890)
- Mttp, Pnpla2 (PMID 28500084)
- Pomc, Pou1f1 (PMID 29092056)
- Pou5f1, Sox2 (PMID 35219798)
- Ptdss1, Ptdss2 (PMID 31453682)
- Rara, Rxra (PMID 14967906)
- S100g, Trpv6 (PMID 23142789)
- 3BHSD (PMID 39239657)
- Adipoq (PMID 18417718)
- Adra1d (PMID 37392660)
- Ahrr (PMID 38042274)
- Aqp5 (PMID 26283537)
- Arnt (PMID 23928317)
- Bcl2 (PMID 11906184)
- Boll (PMID 29903210)
- Cyp17a1 (PMID 21182934)
- Cyp1a2 (PMID 29477810)
- Cyp2c39 (PMID 28123100)
- Dbn1 (PMID 32512148)
- Dhfr (PMID 36315628)
- Esr2 (PMID 12505546)
- Ezh2 (PMID 30015891)
- Fas (PMID 26049153)
- Fkbp1b (PMID 29935216)
- Foxa1 (PMID 37657410)
- Foxo3 (PMID 39322090)
- Gcg (PMID 36674557)
- Gclc (PMID 30547568)
- Gper1 (PMID 30149043)
- Gpx1 (PMID 31756439)
- Gsk3b (PMID 35489422)
- Hnf1b (PMID 32623698)
- Hsd3b6 (PMID 31263496)
- Icam5 (PMID 26789235)
- Kitl (PMID 28393075)
- Lalba (PMID 32946892)
- Ldha (PMID 24909818)
- Mfn2 (PMID 34186417)
- Mgll (PMID 33802611)
- Mir21a (PMID 26996129)
- Ndufab1 (PMID 37992956)
- Nos3 (PMID 34199136)
- Nr5a1 (PMID 22875908)
- Or8c9 (PMID 38922122)
- Per2 (PMID 30500912)
- Ppard (PMID 37755785)
- Ppargc1a (PMID 27145005)
- Ptgs2 (PMID 33930482)
- Rorc (PMID 14967926)
- Scarb1 (PMID 29718165)
- Scd1 (PMID 30145421)
- Set (PMID 22938446)
- Sirt1 (PMID 33239236)
- Sirt5 (PMID 31016965)
- Slc12a5 (PMID 23440186)
- Slc8a1 (PMID 30061528)
- Sod1 (PMID 32960947)
- Spn (PMID 37372067)
- Ucp1 (PMID 39537008)
- Vim (PMID 24024361)

The compound results in decreased methylation of promoter:
- A3galt2, Aars1, Aatk, Abcc4, Abcc9, Abcd3, Abhd16b, Acacb, Acbd4, Acd, Ace, Acot7, Acrbp, Actbl2, Actl11, Acvr2b, Adam1a, Adam1b, Adamts18, Adgrl2, Adipor2, Adnp, Adprs, Adrm1, Agap2, Agrn, Ajap1, Amigo3, Amn, Amot, Amz1, Anapc11, Ank2, Aoc2, Ap1g1, Apex2, Apobr, Apon, Aqr, Arap1, Arfip2, Arhgap27, Arhgap30, Arhgap9, Arhgdib, Arhgef17, Arl6ip4, Asphd1, Asphd2, Aspscr1, Aste1, Atn1, Atp13a2, Atp2b2, Atp6v0b, Atxn7l2, Atxn7l3, Auts2, Axin2, Aym1, B3galt6, B3gnt6, B4galnt4, B4galt2, Bag5, Bahcc1, Bahd1, Barhl2, Bcl11b, Bcl7a, Bdkrb1, Bdnf, Bex3, Bhlhe23, Bmal2, Bmp7, Bmp8a, Bmx, Bpifb1, Bpifb2, Brdt, Bsn, Bsnd, Btbd19, Btk, Bud23, Bud31, C1qb, Cacna1s, Cacng5, Camkv, Camta1, Cand1, Capn5, Capn9, Cbfa2t3, Cbfb, Dnaaf19, Ccdc40, Ccdc51, Coa3, Ccdc92, Cck, Cckbr, Cct6a, Cd163, Scart1, Cd2, Cd247, Cd48, Cd63, Cd9, Cdc42bpb, Cdca8, Cdcp2, Cdh19, Cdh5, Cdhr5, Cdk3, Cdkl5, Cdt1, Cdv3, Cdyl2, Cecr2, Celsr2, Celsr3, Cenpn, Cenps, Cep170b, Cep95, Cfap57, Cfhr2, Chd5, Chd6, Chi3l1, Chic1, Chml, Chrna4, Chst12, Cimap1a, Cit, CLCA4, Clcnka, Cldn10, Cldn15, Cldn19, Cldn34c1, Clec4a3, Clic4, Cln3 (PMID 27312807)
- Cmc2, Cmpk1, Cmtm2a, Cmtm2b, Cnpy4, Cnr2, Cntd1, Coa8, Coasy, Col26a1, Col6a4, Col6a6, Col9a2, Cops2, Cort, Cpm, Cptp, Cracr2b, Crocc, Ctbs, Ctcfl, Ctdsp2, Ctnnb1, Ctnnbip1, Ctr9, Ctu2, Cwc27, Cyb561d2, Cyba, D1Pas1, Dach2, Dazap2, Dcaf8, Dcakd, Ddx4, Ddx5, Ddx51, Ddx59, Defb19, Defb36, Depdc1a, Dhx58, Dido1, Disp3, Dlgap4, Dll4, Dnaaf6, Dnajc17, Dnajc30, Dock3, Dock9, Dpep1, Dpep3, Dpm1, Dppa3, Dvl1, Dynlt4, Dyrk2, Dyrk3, E2f4, Ebf3, Eif5, Eif6, Elfn1, Elovl6, Eml5, Enkd1, Eno2, Enpp7, Epb41, Epha10, Epha2, Ephb2, Epm2aip1, Eps15, Eps8l3, Ercc8, Erfe, Ermap, Erp27, Espl1, Espn, Esx1, Etnppl, Evi5, Evpl, Exoc3l, Exoc8, Exosc10, Exosc6, Extl2, Fam120c, Fam171a2, Fam187a, Fam20b, Fam222a, Fam78b, Sack1c, Fbxl18, Fbxl19, Fdxr, Fer1l4, Fgd1, Ficd, Fis1, Fjx1, Fkbp1a, Fndc10, Foxk2, Foxm1, Foxn3, Fpgt, Frs2, Ftsj3, Fxyd4, Fzd9, Gab2, Gal3st4, Galk2, Galnt18, Galnt9, Gan, Garin4, Gdpd3, Gfap, Gga3, Gh, Gid8, Git2, Gjb3, Gjb4, Gjb5, Gjd2, Gla, Gli2, Gltp, Glul, Gmppb, Gnas, Gnasas1, Gpbp1, Gper1, Gpr132, Gpr153, Gpr157, Gpr162, Ackr5, Gpr19, Gpr3, Gpr39 (PMID 27312807)
- Gpr62, Gps1, Grcc10, Grem1, Grem2, Grhl3, Grifin, Grin2b, Grin2c, Grk3, Grn, Grpr, Gsc, Gse1, Gstm4, Gsx1, Gtpbp6, Guca2a, Gucy2c, H19, H2aj, Hcar1, Hcar2, Hectd3, Helb, Helq, Hes5, Hhatl, Hhipl1, Hirip3, Hmga2, Hmgn2, Hnrnpf, Hnrnph2, Hnrnpr, Hoxc5, Hoxc6, Hp1bp3, Hpcal4, Hs3st2, Hsd17b10, Hsd3b7, Hsdl1, Hspg2, Hsph1, Htr1a, Htr1d, Htr6, Huwe1, Hyal1, Hyal2, Hyal3, Icam2, Icmt, Ifrd2, Igbp1b, Igf2, Igf2os, Igfbp6, Igsf21, Igsf3, Igsf9, Il22ra1, Il27, Ing4, Inhbb, Inhbe, Ino80e, Ip6k2, Iqcf3, Iqsec2, Irs3, Irs4, Itgb4, Itpk1, Jag2, Jmjd7, Jph3, Kat14, Kat2a, Kazn, Kcnb1, Kcnd3, Kcne5, Kcng4, Kcnh6, Kcnk2, Kcnq1, Kcnq1ot1, Kctd21, Khdrbs1, Kif14, Kif17, Kif26a, Kif2a, Klc1, Klf8, Klhdc7a, Klhl21, Klhl34, Klhl36, Kndc1, Krt1, Krt16, Krt17, Krt2, Krt4, Krt42, Krt7, Krt71, Krt75, Krt78, Krt79, Krt80, Krt84, Krt85, Lag3, Lamb2, Lat, Lbhd2, Lcat, Lck, Lef1, Lemd3, Lgmn, Lgr4, Lin9, Lkaaear1, Lmo3, Lpar3, Lrch4, Sap25, Lrig3, Lrp1, Lrp8, Lrrc23, Lrrc39, Lrrc45, Lrrc8b, Lrriq3, Macf1, Mael, Mafk, Magea8, Maged2, Magee1, Magee2, Mageh1, Magi3, Manf, Map10 (PMID 27312807)
- Map3k1, Map7d1, Mapk3, Mapkapk2, Mapkbp1, Matn4, Maz, Mblac1, Mbtps1, Mbtps2, Mc1r, Mcrip1, Mecr, Med13l, Meg3, Mepce, Methig1, Mettl9, Mfap1a, Mfap1b, Mfap2, Mid1, Mier1, Mkrn2os, Mlh1, Mlx, Mmab, Mmel1, Morf4l2, Mphosph9, Mrgprg, Mrpl38, Mrps18c, Mrps30, Mrps7, Mrto4, Mst1, Mta1, Mtf1, Mtor, Mutyh, Mvd, Mvk, Myf5, Mylk2, Mylpf, Myo7a, Naa80, Naca, Nap1l1, Nat9, Nav1, Ncapg2, Ncdn, Nckipsd, Ndufaf2, Necab2, Necab3, Nectin4, Nek11, Nexn, Ngp, Nhs, Nkx2-4, Noc4l, Nos1, Nos1ap, Npepl1, Nptx1, Nrk, Nsun5, Nudc, Nudc-ps1, Nxf2, Nxt2, Ocstamp, Ogfod2, Olfm3, Omp, Opn3, Oprl1, Or2at1, Or2at4, Or4f52, Or4f53, Or4f54, Or4f59, Or4g16, Or4g7, Or4k41, Or51a7, Or51ab3, Or51af1, Or51ai2, Or51g1, Or51l14, Or51q1c, Or51s1, Or51v14, Or52ab4, Or52b2, Or52h1, Or52h2, Or52j3, Or52s19, Or52s6, Or55b10, Or55b3, Or55b4, Or5p54, Or5p68, Or6ae1, Or6b13, Or6c1, Or6c213, Or6c214, Or6c219, Or6c33, Or6c65, Or6c6c, Or6c76, Or6d15, Or6k14, Or9k7, Orai1, Orai3, Osgin1, Oxct2a, P2ry2, P3h3, Pabpn1l, Padi6, Paqr7, Pard3, Pard6a, Pard6b, Pcdh19, Pced1a, Pcyt2, Pdap1, Pdc, Pde2a, Pde3b, Pdha2, Pdyn, Pdzrn3, Perm1, Pfdn5, Pfkfb1, Pgbd5 (PMID 27312807)

Compound: bisphenol A (MeSH C006780)
